SynGO synapse annotation of Apc2
GO-CAM causal activity model. Organism: Rattus norvegicus.
Rationale: The authors found that APC2 is concentrated in the detergent-resistant post-synaptic fractions of adult rat brain, which suggests that there is a tight association between APC and postsynaptic proteins (Fig. 5d). 28/8/2017 Pim - Functional data shows that APC mediates ubituitination of AMPARs, and " Reduction of synaptic strength by ephrin-A1 or chronic treatment of bicuculline depends on APCCdh1-dependent proteasome degradation pathway" This is functional evidendce that APC is indeed localizated in the postsynapse.. Experimental description: Cortical rat neurons

Annotated activities:
1. activity of Apc2 [PMID 21186356]
   occurs in: postsynapse (part of brain) [PMID 21186356]

Gene products: Apc2